EMT and Notch signaling pathway
Current research of the Notch pathway in hepatocellular carcinoma. Leiya Fu, et al. Eur J Med Res. 2025;30(NA). PMC12090635, F2

EMT and Notch signaling pathway. EMT refers to the transformation of epithelial cells into elongated cells with a mesenchymal phenotype. EMT is involved in pathogenic processes, such as metastasis and carcinogenesis, and is today considered one of the most important mechanisms driving cancer metastasis. The Notch pathway has been shown to significantly influence EMT regulation. MCUR1, Mitochondrial calcium uniporter regulator 1; SMAD7, mothers against decapentaplegic homolog 7; ACTL6, actin-like 6A; SOX2, sex-determining region Y-box2; NCSTN, a fundamental component of the γ-secretase complex; KIAA1217, a macromolecular protein

Automatic matches of the figure's words to Homo sapiens gene names (unchecked): KIAA1217, MCUR1, TSPAN5, SMAD7, ACTL6A, NCSTN, STAT3, NOTCH1, ADAM10, RNF187
